Malotilate (JAN/USAN/INN)
KEGG drug D01770
Also called: Kantec (TN)

Properties
- Formula: C12H16O4S2
- Exact mass: 288.0490
- Mol weight: 288.39

Efficacy
- Liver function improving agent

Cross-references
- CAS: 59937-28-9
- PubChem: 7848833
- LigandBox: D01770
- NIKKAJI: J18.323G
